MNXR199728: reaction in the MetaNetX namespace

Reaction: acetyl-CoA + holo ACPL domain within [CurA pks] = acetyl-ACPL domain within [CurA pks] + CoA
Mass and charge balanced.

The same reaction in each source database:
- MetaCyc RXN-23035: holo ACPL domain within [CurA pks] + acetyl-CoA => acetyl-ACPL domain within [CurA pks] + coenzyme A
